MNXR167815: reaction in the MetaNetX namespace

Reaction: (9Z)-octadecenoate (MNXM1364393) + 1'-[1,2-di-(9Z-octadecenoyl)-sn-glycero-3-phospho]-3'-[1-(9Z-octadecenoyl)-sn-glycero-3-phospho]-glycerol (MNXM146031) + H(+) (MNXM1) = 1',3'-bis[1,2-di-(9Z-octadecenoyl)-sn-glycero-3-phospho]-glycerol (MNXM83990) + H2O (WATER)
Mass and charge balanced.

The same reaction in each source database:
- Rhea 40463: 1',3'-bis[1,2-di-(9Z-octadecenoyl)-sn-glycero-3-phospho]-glycerol + H2O = 1'-[1,2-di-(9Z-octadecenoyl)-sn-glycero-3-phospho]-3'-[1-(9Z-octadecenoyl)-sn-glycero-3-phospho]-glycerol + (9Z)-octadecenoate + H(+)
